Pathway figure: Flowchart illustrates the contents of the present review
Paper: The cross talk of ubiquitination and chemotherapy tolerance in colorectal cancer. Ze Rong, et al. J Cancer Res Clin Oncol. 2024 Mar 23;150(3). PMC10960765, F1

Caption: The flowchart illustrates the contents of the present review. A Ubiquitination process involves Ub, E1, E2, and E3 ubiquitin ligases. ATP activates the E1 enzyme and binds to Ub. The Ub-E1 intermediate then transfers the activated Ub to the E2 enzyme. Finally, Ub is transferred to a specific substrate by E3 ubiquitin ligases, which are categorized as the really interesting new gene (RING)-type E3 ligases, the U-box-type E3 ligases, the HECT-type E3 ligases, or the RBR-type E3 ligases. In RING and U-box E3 ubiquitin ligases, the Ub is transferred directly from the E2 enzyme to the substrate. HECT E3 ligase transfers Ub to the C lobe of HECT, and then Ub is transferred back to the substrate. RBR E3 ubiquitin ligase transfers Ub through the two RING domains. Subsequently, the substrate with the Ub linkage is destined for degradation or to participate in DNA repair, kinase activation, transcriptional regulation, and growth reactions. B, C ubiquitination enzymes are involved in the process of resistance to first-line chemotherapeutic agents, such as 5-FU, CPT-11, L-OHP, and Cetuximab, mainly through their involvement in the Wnt/β-catenin signaling pathway, EMT, cell cycle perturbation, and others. D Various small-molecule drugs that target ubiquitination enzymes are being developed for use in the clinical management of CRC
